MNXR116282: ADP-ribose 1''-phosphate phosphohydrolase

Reaction: ADP-beta-D-ribose (MNXM1104545) + phosphate (MNXM9) = 2 H(+) (MNXM1) + ADP-alpha-D-ribose 1''-phosphate (MNXM5039) + H2O (WATER)
Mass and charge balanced.
Compounds:
- ADP-beta-D-ribose (MNXM1104545; chebi:191409), C15H23N5O14P2, charge 0, SMILES NC1=C2N=CN([C@@H]3O[C@H](COP(=O)(O)OP(=O)(O)OC[C@H]4O[C@@H](O)[C@H](O)[C@@H]4O)[C@@H](O)[C@H]3O)C2=NC=N1
- phosphate (MNXM9; chebi:43474), HO4P, charge -2, SMILES [H]OP(=O)([O-])[O-]
- H(+) (MNXM1; mnx:PROTON), H, charge 1, SMILES [H+]
- ADP-alpha-D-ribose 1''-phosphate (MNXM5039; chebi:58753), C15H20N5O17P3, charge -4, SMILES NC1=NC=NC2=C1N=CN2[C@@H]1O[C@H](COP(=O)([O-])OP(=O)([O-])OC[C@H]2O[C@H](OP(=O)([O-])[O-])[C@H](O)[C@@H]2O)[C@@H](O)[C@H]1O
- H2O (WATER; mnx:WATER), H2O, charge 0, SMILES [H]O[H]
EC numbers: 3.1.3.84 (ADP-ribose 1''-phosphate phosphatase)

The same reaction in each source database:
- MetaCyc RXN-10034: ADP ribose 1''-phosphate + H2O => ADP-D-ribose + phosphate
- Rhea 25029: ADP-alpha-D-ribose 1''-phosphate + H2O = ADP-D-ribose + phosphate
- ModelSEED rxn20820 (ADP-ribose 1''-phosphate phosphohydrolase; ADP-ribose 1''-phosphate phosphatase; Appr1p phosphatase; POA1; Poa1p; RXN-10034.c): H2O + ADP ribose 1''-phosphate = Phosphate + ADPribose
